Curated chemical-gene interactions, Comparative Toxicogenomics Database
Organism: Oryctolagus cuniculus

Interactions in context:
- CYP2B4 protein results in increased oxidation of the compound (PMID 7515681)
- CYP2E1 protein results in increased oxidation of the compound (PMID 7515681)

Compound: Benzyl Alcohols (MeSH D001592)
